Relations of Homo sapiens SRSF8 in Comparative Toxicogenomics Database, through Pathway Commons

SRSF8 is affected by FR900359 [PMID 37730182]; aflatoxin B1 [PMID 27153756]; benzo[a]pyrene diol epoxide I [PMID 26238291]; carbamazepine [PMID 25979313]; copper(II) sulfate [PMID 19549813]; doxorubicin [PMID 29803840]; ethyl methanesulfonate [PMID 23649840]; formaldehyde [PMID 20655997, 23649840]; menadione [PMID 20044591]; methyl methanesulfonate [PMID 23649840]; methylparaben [PMID 31745603]; paracetamol [PMID 21420995]; quercetin [PMID 21632981]; temozolomide [PMID 31758290]; trichostatin A [PMID 28542535]; urethane [PMID 28818685]; valproic acid [PMID 23179753, 25979313, 27188386].